A lipid-related gene of Danio rerio (LIPID MAPS Proteome Database).

Similarity: Belongs to the enoyl-CoA hydratase/isomerase family.
GO function: 3-hydroxyacyl-CoA dehydrogenase activity (IEA); coenzyme binding (IEA); enoyl-CoA hydratase activity (IEA)
GO process: fatty acid beta-oxidation (IEA); response to bacterium (IDA)
GO component: mitochondrial fatty acid beta-oxidation multienzyme complex (IEA)
Domains: 3-hydroxyacyl-CoA dehydrogenase, C-terminal; 3-hydroxyacyl-CoA dehydrogenase, NAD binding; 3-hydroxyacyl-CoA dehydrogenase, conserved site; 6-phosphogluconate dehydrogenase, C-terminal-like; ClpP/crotonase-like domain; Crotonase_core_superfam; Dehydrogenase, multihelical; Enoyl-CoA hydratase/isomerase, conserved site; Fatty acid oxidation complex, alpha subunit, mitochondrial; NAD(P)-binding domain

The entry described above is hadhaa, hydroxyacyl-CoA dehydrogenase/3-ketoacyl-CoA thiolase/enoyl-CoA hydratase (trifunctional protein), alpha subunit a (Danio rerio).